Pathway figure: Signaling pathways that mediate actomyosin-dependent disruption of the epithelial barrier in inflammation
Paper: Cytoskeletal Regulation of Epithelial Barrier Function During Inflammation. Andrei I. Ivanov, et al. Am J Pathol. 2010 Aug;177(2):512-524. PMC2913378, F3
Possible Homo sapiens genes, matched automatically to the figure's text: RHO, IL1B, TNF, IFNG

Caption: Signaling pathways that mediate actomyosin-dependent disruption of the epithelial barrier in inflammation. Two signaling pathways that are activated by different inflammatory stimuli and result in disruption of the epithelial barrier are presented. The first pathway involves activation of MLCK resulting in a modest contraction of perijunctional actomyosin belt and reversible increase in paracellular permeability without gross alterations in AJC structure. The second pathway involves activation of the GEF-H1-Rho-ROCK pathway that leads to profound actomyosin contraction and AJC disassembly.
